Organisms with evidence: Homo sapiens, Saccharomyces cerevisiae, Pseudomonas putida, Escherichia coli str. K-12 substr. MG1655, Pseudomonas putida KT2440, Arabidopsis thaliana, Micrococcus luteus, Ectopseudomonas oleovorans, Candida albicans SC5314, Cucumis sativus
Source: MetaCyc

Reaction steps:
1. a 2,3,4-saturated 3-oxoacyl-CoA + coenzyme A => a 2,3,4-saturated fatty acyl CoA + acetyl-CoA (EC 2.3.1.16)
   enzyme: 3-ketoacyl-CoA thiolase [Homo sapiens], encoded by SCP2 (P22307), ACAA1 (P09110); located in peroxisome
   enzyme: 3-ketoacyl-CoA thiolase [Homo sapiens], encoded by ACAA2 (P42765); located in mitochondrion
   enzyme: 3-oxoacyl CoA thiolase [Saccharomyces cerevisiae], encoded by POT1 (YIL160C)
   enzyme: β-ketoacyl-CoA thiolase [Pseudomonas putida], encoded by pcaF (Q51956)
   enzyme: acetyl-CoA C-acyltransferase [Escherichia coli], encoded by fadI (b2342); located in cytosol
   enzyme: 3-ketoacyl-CoA thiolase [Homo sapiens], encoded by HADHB (MSTP029); located in mitochondrion, mitochondrial envelope
   enzyme: 3-ketoacyl-CoA thiolase [Escherichia coli], encoded by fadA (b3845); inhibited by tris, iodoacetamide, N-ethylmaleimide; located in cytosol
   enzyme: acetyl-CoA C-acyltransferase [Pseudomonas putida], encoded by fadA (PP_2137)
   enzyme: 3-ketoacyl-CoA thiolase [Arabidopsis thaliana], encoded by PED1 (At2g33150)
   follows step 5
2. a 2,3,4-saturated fatty acid + coenzyme A + ATP => a 2,3,4-saturated fatty acyl CoA + diphosphate + AMP (EC 6.2.1.-)
   enzyme: Long-chain-fatty-acid--CoA ligase ACSBG2 [Homo sapiens], encoded by ACSBG2 (UNQ2443/PRO5005)
   enzyme: fatty acid-CoA ligase [Homo sapiens], encoded by SLC27A2 (O14975); located in peroxisomal membrane, endoplasmic reticulum, peroxisomal lumen
   enzyme: long-chain acyl-CoA synthetase [Arabidopsis thaliana], encoded by LACS7 (At5g27600), LACS6 (At3g05970); located in peroxisome
   enzyme: Long-chain-fatty-acid--CoA ligase 5 [Homo sapiens], encoded by ACSL5 (UNQ633/PRO1250)
   enzyme: Long-chain-fatty-acid--CoA ligase ACSBG1 [Homo sapiens], encoded by ACSBG1 (Q96GR2)
   enzyme: fatty acid:CoA ligase (AMP-forming) [Homo sapiens], encoded by ACSL1 (P33121)
   enzyme: fatty acyl-CoA synthetase [Escherichia coli], encoded by fadD (b1805); cofactors: Mg2+; inhibited by thiocyanate, perchlorate; located in inner membrane (sensu Gram-negative Bacteria), cytosol
   enzyme: Long-chain-fatty-acid--CoA ligase 3 [Homo sapiens], encoded by ACSL3 (O95573)
   enzyme: Long-chain-fatty-acid--CoA ligase 6 [Homo sapiens], encoded by ACSL6 (Q9UKU0)
   enzyme: Long-chain-fatty-acid--CoA ligase 4 [Homo sapiens], encoded by ACSL4 (O60488)
   enzyme: short chain acyl-CoA synthetase [Escherichia coli], encoded by fadK (b1701); cofactors: Mg2+; located in inner membrane (sensu Gram-negative Bacteria), cytosol
   enzyme: 2,3,4-saturated fatty acyl-CoA ligase [Saccharomyces cerevisiae], encoded by FAA2 (YER015W); cofactors: Mg2+; located in peroxisomal membrane
3. a 2,3,4-saturated fatty acyl CoA + oxygen => a (2E)-2-enoyl-CoA + hydrogen peroxide (EC 1.3.3.6)
   enzyme: fatty-acyl coenzyme A oxidase [Saccharomyces cerevisiae], encoded by POX1 (YGL205W); located in peroxisome
   enzyme: acyl-CoA oxidase [Saccharomyces cerevisiae], encoded by POX1 (YGL205W); activated by oleate; located in peroxisome
   enzyme: acyl coA oxidase [Micrococcus luteus], encoded by Mlut_11700 (C5CBS9)
   enzyme: acyl-CoA oxidase [Arabidopsis thaliana], encoded by ACX4 (At3g51840), ACX2 (At5g65110), ACX1 (At4g16760)
   enzyme: branched chain fatty acyl-CoA oxidase [Homo sapiens], encoded by ACOX2 (Q99424); cofactors: FAD; located in peroxisome
   enzyme: acyl-coenzyme A oxidase [Homo sapiens], encoded by ACOX1 (Q15067); located in peroxisome
   enzyme: acyl-CoA oxidase [Arabidopsis thaliana], encoded by ACX3 (At1g06290); cofactors: FAD; located in peroxisome
   enzyme: fatty acyl-CoA oxidase [Homo sapiens], encoded by ACOX1 (Q15067); cofactors: FAD; located in peroxisome
   follows step 1
4. a (2E)-2-enoyl-CoA + H2O <=> a 2,3,4-saturated (3R)-3-hydroxyacyl-CoA (EC 4.2.1.119)
   enzyme: enoyl-CoA hydratase [Homo sapiens], encoded by HSD17B4 (P51659); located in peroxisome
   enzyme: D-3-hydroxyacyl-CoA hydro-lyase, gene not recorded
   enzyme: (R)-specific enoyl-CoA hydratase [Pseudomonas oleovorans], encoded by phaJ1 (Q8KY19)
   enzyme: D-specific enoyl-CoA hydratase [Candida albicans SC5314], encoded by FOX2 (A0A1D8PJ13); located in peroxisome
   enzyme: trans-2-enoyl-CoA hydratase 2 [Saccharomyces cerevisiae], encoded by FOX2 (YKR009C)
   follows step 7
5. a 2,3,4-saturated (3R)-3-hydroxyacyl-CoA + NAD+ => a 2,3,4-saturated 3-oxoacyl-CoA + NADH + H+ (EC 1.1.1.M19)
   enzyme: 3R-hydroxyacyl-CoA dehydrogenase [Homo sapiens], encoded by HSD17B4 (P51659); located in peroxisome
   enzyme: 3-hydroxyacyl-CoA dehydrogenase [Saccharomyces cerevisiae], encoded by FOX2 (YKR009C)
6. a 2,3,4-saturated 3-oxoacyl-CoA + NADH + H+ <=> a 2,3,4-saturated (3S)-3-hydroxyacyl-CoA + NAD+ (EC 1.1.1.35)
   enzyme: 3S-hydroxyacyl-CoA dehydrogenase [Homo sapiens], encoded by EHHADH (Q08426); located in peroxisome
   enzyme: Hydroxyacyl-coenzyme A dehydrogenase, mitochondrial [Homo sapiens], encoded by HADH (Q16836); located in mitochondrion
   enzyme: 3-hydroxyacyl-CoA dehydrogenase [Escherichia coli], encoded by fadB (b3846); inhibited by tris-hydrochloride, iodoacetamide
   enzyme: 3-hydroxyacyl-CoA dehydrogenase [Escherichia coli], encoded by fadJ (b2341); located in cytosol
   enzyme: 3-hydroxyacyl-CoA dehydrogenase [Pseudomonas putida], encoded by fadB (PP_2136)
   enzyme: 3-hydroxyacyl-CoA dehydrogenase [Arabidopsis thaliana], encoded by AT3G06860 (At3g06860)
   enzyme: 3-hydroxyacyl-CoA dehydrogenase type-2 [Homo sapiens], encoded by HSD17B10 (Q99714)
   enzyme: 3S-hydroxyacyl-CoA dehydrogenase [Cucumis sativus], encoded by MFP-a; located in peroxisome
7. a 2,3,4-saturated (3S)-3-hydroxyacyl-CoA <=> a (2E)-2-enoyl-CoA + H2O (EC 4.2.1.17)
   enzyme: enoyl-CoA hydratase [Escherichia coli], encoded by fadB (b3846); inhibited by tris-hydrochloride, iodoacetamide
   enzyme: Enoyl-CoA hydratase, mitochondrial [Homo sapiens], encoded by ECHS1 (P30084); located in mitochondrion
   enzyme: enoyl-CoA hydratase [Homo sapiens], encoded by EHHADH (Q08426); located in peroxisome
   enzyme: (3S)-3-hydroxyacyl-CoA hydro-lyase, gene not recorded (protein multifunctional protein MFP II)
   enzyme: enoyl-CoA hydratase [Arabidopsis thaliana], encoded by AIM1 (At4g29010)
   enzyme: 2-enoyl-CoA hydratase, gene not recorded (protein multifunctional protein MFP III)
   enzyme: enoyl-CoA hydratase [Pseudomonas putida], encoded by fadB (PP_2136)
   enzyme: enoyl-CoA hydratase [Escherichia coli], encoded by fadJ (b2341); located in cytosol
   enzyme: enoyl-CoA hydratase [Cucumis sativus], encoded by MFP-a; located in peroxisome

Genes (42): SCP2, ACAA2, POT1, pcaF, fadI, ACAA1, HADHB, fadA, PED1, ACSBG2, SLC27A2, LACS7, ACSL5, ACSBG1, ACSL1, fadD, ACSL3, ACSL6, ACSL4, fadK, FAA2, LACS6, POX1, Mlut_11700, ACX4, ACOX2, ACX2, ACOX1, ACX1, ACX3, HSD17B4, phaJ1, FOX2, EHHADH, HADH, fadB, fadJ, AT3G06860, HSD17B10, MFP-a, ECHS1, AIM1

The pathway described above is: fatty acid β-oxidation VI (mammalian peroxisome)

Identifier: PWY66-391
Synonyms: fatty acid β-oxidation VI (mammalian peroxisome)
Pathway class: Fatty Acid Degradation
Expected taxonomic range: Vertebrata
Key reactions: acyl-CoA oxidase
